# geranylfarnesyl-diphosphate diphosphate-lyase (cyclizing, (-)-somaliensene B-forming)
KEGG reaction R13232

## Equation
all-trans-Pentaprenyl diphosphate <=> (-)-Somaliensene B + Diphosphate

## Compounds
* Diphosphate (C00013, H4P2O7)
* all-trans-Pentaprenyl diphosphate (C04217, C25H44O7P2)
* (-)-Somaliensene B (C22842)

## Enzymes
* somaliensene B synthase (EC 4.2.3.217)
